Nfkbiz mouse PMID:23728777
GO-CAM causal activity model. Organism: Mus musculus.
Gene products: Nfkbiz

Activities:
1. activity of Nfkbiz [PMID 23728777]
   occurs in: B cell [PMID 23728777]
   part of: B cell receptor apoptotic signaling pathway [PMID 23728777]
2. activity of Nfkbiz [PMID 23728777]
   occurs in: B cell [PMID 23728777]
   part of: toll-like receptor signaling pathway [PMID 23728777]
3. activity of Nfkbiz [PMID 23728777]
   occurs in: B cell [PMID 23728777]
   part of: gene expression [PMID 23728777]
4. activity of Nfkbiz [PMID 23728777]
   part of: B cell proliferation [PMID 23728777]
Other statements:
- B cell
- Nfkbiz
- molecular_function
- toll-like receptor signaling pathway